# ADAM11
Organism: Homo sapiens
Identifier: O75078
Protein name: Disintegrin and metalloproteinase domain-containing protein 11

Regulation collected from pathway and interaction resources:
- LGI4 (Leucine-rich repeat LGI family member 4) acts on ADAM11 [connectomeDB2020; PMID 18974846, 20220021]
- LGI1 (Leucine-rich glioma-inactivated protein 1) acts on ADAM11 [connectomeDB2020; PMID 18974846]
- LGI2 (Leucine-rich repeat LGI family member 2) acts on ADAM11 [connectomeDB2020; PMID 20220021]
- Binding partners, no direction known: STC2 [HPRD, SPIKE; PMID 16169070]

Intercellular roles and location: cell surface, cell surface enzyme, cell surface ligand, ecm, ecm regulator, intracellular, ligand, plasma membrane transmembrane, transmembrane, transmembrane predicted